# SMARCD3 (SWI/SNF related BAF chromatin remodeling complex subunit D3)

Organism: Homo sapiens
Source: CollecTRI
Content: signed transcription factor to target gene interactions collected from curated and text-mined resources

Activated targets (2):
- MYOG (myogenin): SIGNOR; PMID 15870273
- SGCA (sarcoglycan alpha): Pavlidis2021; PMID 25091331
